# Bleselumab (USAN/INN)
KEGG drug D11357

Properties:
Formula: C6412H9906O2018S38N1690
Exact mass: 144085.3862
Mol weight: 144173.91
Type: Peptide Monoclonal antibody
Sequence: (Heavy chain) QLQLQESGPG LLKPSETLSL TCTVSGGSIS SPGYYGGWIR QPPGKGLEWI GSIYKSGSTY HNPSLKSRVT ISVDTSKNQF SLKLSSVTAA DTAVYYCTRP VVRYFGWFDP WGQGTLVTVS SASTKGPSVF PLAPCSRSTS ESTAALGCLV KDYFPEPVTV SWNSGALTSG VHTFPAVLQS SGLYSLSSVV TVPSSSLGTK TYTCNVDHKP SNTKVDKRVE SKYGPPCPPC PAPEFEGGPS VFLFPPKPKD TLMISRTPEV TCVVVDVSQE DPEVQFNWYV DGVEVHNAKT KPREEQFNST YRVVSVLTVL HQDQLNGKEY KCKVSNKGLP SSIEKTISKA KGQPREPQVY TLPPSQEEMT KNQVSLTCLV KGFYPSDIAV EWESNGQPEN NYKTTPPVLD SDGSFFLYSR LTVDKSRWQE GNVFSCSVMH EALHNHYTQK SLSLSLGK (Light chain) AIQLTQSPSS LSASVGDRVT ITCRASQGIS SALAWYQQKP GKAPKLLIYD ASNLESGVPS RFSGSGSGTD FTLTISSLQP EDFATYYCQQ FNSYPTFGQG TKVEIKRTVA APSVFIFPPS DEQLKSGTAS VVCLLNNFYP REAKVQWKVD NALQSGNSQE SVTEQDSKDS TYSLSSTLTL SKADYEKHKV YACEVTHQGL SSPVTKSFNR GEC (Disulfide bridge: H22-H97, H135-L213, H148-H204, H227-H'227, H230-H'230, H262-H322, H368-H426, H'22-H'97, H'135-L'213, H'148-H'204, H'262-H'322, H'368-H'426, L23-L88, L133-L193, L'23-L'88, L'133-L'193)

Efficacy:
Immunosuppressant, Anti-CD40 antibody

Targets:
TNFRSF5 (CD40)

Pathways of the targets:
Cytokine-cytokine receptor interaction (hsa04060)
Cell adhesion molecule (CAM) interaction (hsa04514)
Toll-like receptor signaling pathway (hsa04620)
Allograft rejection (hsa05330)

Classification:
Target-based classification of drugs > Cytokines and receptors > Cytokine receptors > Tumor necrosis factor receptors > TNFRSF5 (CD40)

Comment:
Preventing organ transplant rejection

Cross-references:
CAS: 1453067-91-8
PubChem: 384585335
